One subsystem of Imam2013 - Metabolic network in Rhodobacter sphaeroides (iRsp1140) (BioModels MODEL1304240000), a genome-scale metabolic model of Cereibacter sphaeroides: 16 reactions and 17 genes.

- 1-(5-Phospho-D-ribosyl)-ATP + Diphosphate <=> ATP + 5-Phospho-alpha-D-ribose1-diphosphate in the cytosol. ATP phosphoribosyltransferase, encoded by RSP_3549.
- 1-(5-Phospho-D-ribosyl)-ATP + H2O => Phosphoribosyl-AMP + Diphosphate + H in the cytosol. phosphoribosyl-ATP pyrophosphatase, encoded by RSP_2241.
- Phosphoribosyl-AMP + H2O <=> 5-(5-Phospho-D-ribosylaminoformimino)-1-(5-phosphoribosyl)- in the cytosol. phosphoribosyl-AMP cyclohydrolase, encoded by RSP_2627.
- 5-(5-Phospho-D-ribosylaminoformimino)-1-(5-phosphoribosyl)- <=> N-(5'-Phospho-D-1'-ribulosylformimino)-5-amino-1-(5''-phospho-D- in the cytosol. 1-(5-phosphoribosyl)-5-[(5-phosphoribosylamino)methylideneamino] imidazole-4-carboxamide isomerase, encoded by RSP_2243.
- N-(5'-Phospho-D-1'-ribulosylformimino)-5-amino-1-(5''-phospho-D- + L-Glutamine => D-erythro-1-(Imidazol-4-yl)glycerol3-phosphate + 1-(5'-Phosphoribosyl)-5-amino-4-imidazolecarboxamide + L-Glutamate + H in the cytosol. imidazole glycerol phosphate synthase subunit HisH, encoded by RSP_2242 and RSP_2245.
- L-Histidinolphosphate + 2-Oxoglutarate <=> 3-(Imidazol-4-yl)-2-oxopropylphosphate + L-Glutamate in the cytosol. histidinol-phosphate aminotransferase, encoded by RSP_1984 or RSP_2284.
- D-erythro-1-(Imidazol-4-yl)glycerol3-phosphate => 3-(Imidazol-4-yl)-2-oxopropylphosphate + H2O in the cytosol. imidazoleglycerol-phosphate dehydratase, encoded by RSP_2246.
- 4-Imidazolone-5-propanoate <=> Urocanate + H2O in the cytosol. urocanase, encoded by RSP_2936.
- 4-Imidazolone-5-propanoate + H2O => N-Formimino-L-glutamate in the cytosol. imidazolonepropionase, encoded by RSP_2934.
- N-Formimino-L-glutamate + H2O <=> N-Formyl-L-glutamate + NH3 in the cytosol. N-formimino-L-glutamate deiminase, encoded by RSP_2933.
- 4-Imidazolone-5-propanoate + Oxygen + H2O => Hydantoin-5-propionate + H2O2 in the cytosol. nitrilotriacetate monooxygenase component B, encoded by RSP_2607.
- Hydantoin-5-propionate + H2O => N-Carbamyl-L-glutamate in the cytosol. RXN1089, spontaneous (no gene).
- L-Histidinolphosphate + H2O => L-Histidinol + Orthophosphate in the cytosol. RXN1272, encoded by RSP_2246.
- L-Histidinol + 2 NAD + H2O <=> L-Histidine + 2 NADH + 3 H in the cytosol. histidinol dehydrogenase, encoded by RSP_0632 or RSP_2155.
- L-Histidine => Urocanate + NH3 in the cytosol. histidine ammonia-lyase, encoded by RSP_2935.
- L-Histidine + H => Histamine + CO2 in the cytosol. L-histidine carboxy-lyase (histamine-forming), encoded by ?.

Genes: RSP_3549, RSP_2241, RSP_2627, RSP_2243, RSP_2242, RSP_2245, RSP_2246, RSP_1984, RSP_2284, RSP_0632, RSP_2155, RSP_2935, RSP_2936, RSP_2934, RSP_2933, RSP_2607, ?

Subsystem: Histidine metabolism